tyrosine-protein phosphatase YopH
KEGG ortholog K23474
Symbol: yopH
EC: 3.1.3.48

## Pathways
  Yersinia infection (map05135)

## Networks
  Yersinia (nt06183)
  TCR/BCR signaling (nt06537)
  Yersinia YopH to TCR-NFAT signaling pathway (N01107)
  Yersinia YopH to TCR-NFAT signaling pathway (N01108)
  Yersinia YopH to ITGA/B-FAK-RAC signaling pathway (N01109)
  Yersinia YopH to ITGA/B-FAK-RAC signaling pathway (N01110)
  Yersinia YopH to ITGA/B-FAK-RAC signaling pathway (N01111)

## Functional classification
  Enzymes > 3. Hydrolases > 3.1  Acting on ester bonds > 3.1.3  Phosphoric-monoester hydrolases > 3.1.3.48  protein-tyrosine-phosphatase

## Cross-references
  COG: COG5599
  GO: 0004725

## References
  Bliska JB et al. Tyrosine phosphate hydrolysis of host proteins by an essential Yersinia virulence determinant. Proc Natl Acad Sci U S A 88:1187-91 (1991) PMID:1705028
